Pathway: phospholipid metabolism
Organism: Psychromonas ingrahamii (strain DSM 17664 / CCUG 51855 / 37)

Class: Lipid metabolism

Member: Phosphate acyltransferase, gene plsX (Ping_1086), UniProt A1STW0, EC 2.3.1.274
  a fatty acyl-[ACP] + phosphate = an acyl phosphate + holo-[ACP] [RHEA:42292]
  Location: Cytoplasm
  Function: Catalyzes the reversible formation of acyl-phosphate (acyl-PO(4)) from acyl-[acyl-carrier-protein] (acyl-ACP). This enzyme utilizes acyl-ACP as fatty acyl donor, but not acyl-CoA.
  Evidence for the pathway: by sequence model
